MNXR155756: Galactolipid acylhydrolase (DGDG)(20:5(5Z,8Z,11Z,14Z,17Z)/16:0)

Reaction: hexadecanoate (MNXM108) + 3-(6-O-alpha-D-galactosyl-beta-D-Galactosyl)-sn-glycerol (MNXM1092851) + (5Z,8Z,11Z,14Z,17Z)-eicosapentaenoate (MNXM727959) = Digalactosyl-diacylglycerol(20:5(5Z,8Z,11Z,14Z,17Z)/16:0) (MNXM1092844) + 2 H2O (WATER)
Not balanced or not checked.
Compounds:
- hexadecanoate (MNXM108; chebi:7896), C16H31O2, charge -1, SMILES CCCCCCCCCCCCCCCC(=O)[O-]
- 3-(6-O-alpha-D-galactosyl-beta-D-Galactosyl)-sn-glycerol (MNXM1092851; biggM:dggl)
- (5Z,8Z,11Z,14Z,17Z)-eicosapentaenoate (MNXM727959; chebi:58562), C20H29O2, charge -1, SMILES CC/C=C\C/C=C\C/C=C\C/C=C\C/C=C\CCCC(=O)[O-]
- Digalactosyl-diacylglycerol(20:5(5Z,8Z,11Z,14Z,17Z)/16:0) (MNXM1092844; biggM:dgdg205n3160)
- H2O (WATER; mnx:WATER), H2O, charge 0, SMILES [H]O[H]

The same reaction in each source database:
- BiGG DGDGH_EPA_PALM_h (Galactolipid acylhydrolase (DGDG)(20:5(5Z,8Z,11Z,14Z,17Z)/16:0)): 2 H+ + Hexadecanoate (n-C16:0) + Timnodonic acid C20:5, n-3 + 3-(6-O-alpha-D-galactosyl-beta-D-Galactosyl)-sn-glycerol = 2 H2O H2O + Digalactosyl-diacylglycerol(20:5(5Z,8Z,11Z,14Z,17Z)/16:0)
